Pathway: glycogen biosynthesis
Organism: Synechococcus elongatus (strain ATCC 33912 / PCC 7942 / FACHB-805) (Anacystis nidulans R2)

Class: Glycan biosynthesis

Member: Glycogen synthase, gene glgA (Synpcc7942_2518), UniProt Q935Y7, EC 2.4.1.21
  [(1->4)-alpha-D-glucosyl](n) + ADP-alpha-D-glucose = [(1->4)-alpha-D-glucosyl](n+1) + ADP + H(+) [RHEA:18189]
  Function: Synthesizes alpha-1,4-glucan chains using ADP-glucose.
  Evidence for the pathway: by sequence model
Member: 1,4-alpha-glucan branching enzyme GlgB, gene glgB (Synpcc7942_1085), UniProt P16954, EC 2.4.1.18
  Transfers a segment of a (1->4)-alpha-D-glucan chain to a primary hydroxy group in a similar glucan chain.
Member: Glucose-1-phosphate adenylyltransferase, gene glgC (Synpcc7942_0603), UniProt Q31QN4, EC 2.7.7.27
  alpha-D-glucose 1-phosphate + ATP + H(+) = ADP-alpha-D-glucose + diphosphate [RHEA:12120]
  Evidence for the pathway: by sequence model
